L-arginine biosynthesis in Methanothrix thermoacetophila (strain DSM 6194 / JCM 14653 / NBRC 101360 / PT) (Methanosaeta thermophila)

Class: Amino-acid biosynthesis

Sub-pathway: N(2)-acetyl-L-ornithine from L-glutamate
Step 2 of 4: Acetylglutamate kinase, gene argB (Mthe_1732), UniProt A0B9X4, EC 2.7.2.8
  N-acetyl-L-glutamate + ATP = N-acetyl-L-glutamyl 5-phosphate + ADP [RHEA:14629]
  Location: Cytoplasm
  Evidence for the pathway: by sequence model
Step 3 of 4: N-acetyl-gamma-glutamyl-phosphate reductase, gene argC (Mthe_0489), UniProt A0B6F6, EC 1.2.1.38
  N-acetyl-L-glutamate 5-semialdehyde + phosphate + NADP(+) = N-acetyl-L-glutamyl 5-phosphate + NADPH + H(+) [RHEA:21588]
  Location: Cytoplasm
  Evidence for the pathway: by sequence model

Sub-pathway: carbamoyl phosphate from bicarbonate
Step 1 of 1: Carbamoyl phosphate synthase large chain, gene carB (Mthe_1254), UniProt A0B8K9, EC 6.3.4.16, 6.3.5.5
  hydrogencarbonate + L-glutamine + 2 ATP + H2O = carbamoyl phosphate + L-glutamate + 2 ADP + phosphate + 2 H(+) [RHEA:18633]
  hydrogencarbonate + NH4(+) + 2 ATP = carbamoyl phosphate + 2 ADP + phosphate + 2 H(+) [RHEA:18029]
  Cofactors: Mg(2+), Mn(2+)
  Function: Large subunit of the glutamine-dependent carbamoyl phosphate synthetase (CPSase). CPSase catalyzes the formation of carbamoyl phosphate from the ammonia moiety of glutamine, carbonate, and phosphate donated by ATP, constituting the first step of 2 biosynthetic pathways, one leading to arginine and/or urea and the other to pyrimidine nucleotides. The large subunit (synthetase) binds the substrates ammonia (free or transferred from glutamine from the small subunit), hydrogencarbonate and ATP and carries out an ATP-coupled ligase reaction, activating hydrogencarbonate by forming carboxy phosphate which reacts with ammonia to form carbamoyl phosphate.
  Evidence for the pathway: by sequence model

Sub-pathway: L-arginine from L-ornithine and carbamoyl phosphate
Step 3 of 3: Argininosuccinate lyase, gene argH (Mthe_0492), UniProt A0B6F9, EC 4.3.2.1
  2-(N(omega)-L-arginino)succinate = fumarate + L-arginine [RHEA:24020]
  Location: Cytoplasm
  Evidence for the pathway: by sequence model
